# Feruloyl-CoA + Malonyl-CoA + Hexanoyl-CoA + H2O <=> 1-Dehydro-[6]-gingerdione + 3 CoA + 2 CO2
KEGG reaction R08797

## Equation
Feruloyl-CoA + Malonyl-CoA + Hexanoyl-CoA + H2O <=> 1-Dehydro-[6]-gingerdione + 3 CoA + 2 CO2

## Compounds
  H2O (C00001, H2O)
  CoA (C00010, C21H36N7O16P3S)
  CO2 (C00011, CO2)
  Malonyl-CoA (C00083, C24H38N7O19P3S)
  Feruloyl-CoA (C00406, C31H44N7O19P3S)
  Hexanoyl-CoA (C05270, C27H46N7O17P3S)
  1-Dehydro-[6]-gingerdione (C17746, C17H22O4)

## Substrate-product pairs
  CoA / Malonyl-CoA (RC00004)
  CoA / Feruloyl-CoA (RC00004)
  CoA / Hexanoyl-CoA (RC00004)
  Feruloyl-CoA / 1-Dehydro-[6]-gingerdione (RC02969)

## Pathways
  Stilbenoid, diarylheptanoid and gingerol biosynthesis (map00945)
  Biosynthesis of secondary metabolites (map01110)

## Comment
  several steps reaction
  polyketide synthase(s)
